naphtholphthalein
Homo sapiens, Comparative Toxicogenomics Database, MeSH C002684

Interactions in context:
- naphtholphthalein binds to and results in increased activity of NR1I2 protein (PMID 20869355)
- naphtholphthalein binds to and results in increased activity of NR1I3 protein alternative form (PMID 20869355)
